Organism: Plasmodium falciparum 3D7
Source: Malaria Parasite Metabolic Pathways (MPMP)

Roles in the map and the genes that fill them:
- CLAG3: PF3D7_0302200 (cytoadherence linked asexual protein 3.2)
- PTEX: PF3D7_1436300 (translocon component PTEX150)
- RhopH2: PF3D7_0929400 (high molecular weight rhoptry protein 2)
- RhopH3: PF3D7_0905400 (high molecular weight rhoptry protein 3)

This is the pathway RhopH synthesis and trafficking

Category: Cell-Cell Interactions > Invasion
